# putative thiamine transport system substrate-binding protein
KEGG ortholog K24987
Symbol: thiY

## Functional classification
  KEGG Orthology (KO) > Brite Hierarchies > Protein families: signaling and cellular processes > Transporters
  Transporters > ABC transporters, prokaryotic type > Mineral and organic ion transporters > Putative thiamine transporter

## Cross-references
  COG: COG0715
  TC: 3.A.1.17.8 3.A.1.17.13

## References
  Rodionova IA et al. Genomic distribution of B-vitamin auxotrophy and uptake transporters in environmental bacteria from the Chloroflexi phylum. Environ Microbiol Rep 7:204-10 (2015) doi:10.1111/1758-2229.12227
